# EIF1
Organism: Homo sapiens
Identifier: P41567
Protein name: Eukaryotic translation initiation factor 1

Regulation collected from pathway and interaction resources:
EIF3A+EIF3B+EIF3C+EIF3D+EIF3E+EIF3F+EIF3G+EIF3H+EIF3I+EIF3J+EIF3K+EIF3L+EIF3M complex activates EIF1 [SIGNOR; PMID 17581632]
Binding partners, no direction known: EIF3C [DIP, HINT; PMID 23623729, 32680882, 32883864, 33289941, 35489072, 37802027]; OLFM2 [HPRD, SPIKE; PMID 16169070, 17145710]

Intercellular roles and location: intracellular